GRE2 (SGD:S000005511)
Organism: Saccharomyces cerevisiae S288C
Type: Gene Ontology causal activity model

Annotated activities:
- GRE2 has 3-methylbutanal reductase [NAD(P)H] activity [PMID 16999827]
- GRE2 has methylglyoxal reductase (NADPH) activity [PMID 12722185]
- GRE2 acts in filamentous growth [PMID 16999827]
- GRE2 acts in ergosterol metabolic process [PMID 16598690]
Other statements:
- GRE2 (located in cytoplasm) [PMID 12206772]
- GRE2 (located in nucleus) [PMID 12206772]